EC 3.1.3.4: phosphatidate phosphatase (BRENDA) (part 4 of 14)
Reaction: a 1,2-diacylglycerol 3-phosphate + H2O = a 1,2-diacyl-sn-glycerol + phosphate

Substrates and products (continued):
- phosphatidic acid + H2O -> diacylglycerol + phosphate (LPP1 but not LPR1); Homo sapiens [Sigal 2007]
- phosphatidic acid + H2O -> phosphate + diacylglycerol; Mus musculus [Harris 2007]
- phosphatidic acid + H2O <=> 1,2-diacyl-sn-glycerol + phosphate; Yarrowia lipolytica, Yarrowia lipolytica Po1g [Hardman 2017]
- sphingosine 1-phosphate + H2O -> ? (hydrolysis by isoenzyme PAP-2b, no hydrolysis by isoenzyme PAP-2a); Homo sapiens [Kai 1997]
- sphingosine 1-phosphate + H2O -> ? (poor substrate); Rattus norvegicus [Nanjundan 2000]
- sphingosine 1-phosphate + H2O -> sphingosine + phosphate; Mus musculus, Homo sapiens, Rattus norvegicus, Canis lupus familiaris [Pyne 2005, Pyne 2004, Pilquil 2006, Morris 2006, McDermott 2006, Pyne 2009]
- sphingosine 1-phosphate + H2O -> sphingosine + phosphate (LPP1 but not LPR1); Homo sapiens [Sigal 2007]
- sphingosine 1-phosphate + H2O -> sphingosine + phosphate (all LPPs); Mus musculus, Homo sapiens [Mechtcheriakova 2007]
- sphingosine-1-phosphate + H2O -> sphingosine + phosphate; Mus musculus, Homo sapiens, Eimeria tenella [Busnelli 2018, Guo 2015]

Metals and ions:
- Lpp1p contains ten cysteine residues, whereas Dpp1p and Pah1p contain only three; Saccharomyces cerevisiae [Carman 2006]
- Mg2+-independent enzyme; Saccharomyces cerevisiae [Furneisen 2000]
- activity is independent of Mg2+; Momordica charantia [Cao 2014]
- enzyme forms Dpp1 and Lpp1 are independent from Mg2+; Saccharomyces cerevisiae [Carman 2019a]
- independent of divalent metal ions; Rattus norvegicus [McDermott 2006]
- is Mg2+ independent; Homo sapiens [Pyne 2009]
- isozyme DPPL1 is Mg2+-independent; Homo sapiens [Takeuchi 2007]
- isozyme DPPL2 is Mg2+-independent; Homo sapiens [Takeuchi 2007]
- no metal-ion requirement; Spinacia oleracea [Joyard 1979]
- no requirement for Mg2+; Drosophila melanogaster, Mus musculus, Homo sapiens, Rattus norvegicus, Parageobacillus toebii [Pyne 2004, Zhang 2008a]
- the enzyme activities of isoforms Dpp1 and Lpp1 are independent from Mg2+; Yarrowia lipolytica [Hardman 2017]
- the enzyme is Mg2+-independent and shows no divalent cation requirement for activity; Saccharomyces cerevisiae [Oshiro 2003]
- the presqualene diphosphate phosphatase is a potent Mg2+-independent, NEM-insensitive type II PAP; Homo sapiens [Theofilopoulos 2008]
- Ca2+ (CaCl2, stimulates); Rattus norvegicus [Martin 1987]
- Ca2+ (lipin 1-mediated repression of nuclear factor of activated T-cells transcriptional activity occurs after nuclear factor of activated T-cells mobilization and activation by calcium); Mus musculus [Kim 2010]
- Ca2+ (moderate inhibition of cytosolic and particulate activity); Homo sapiens [Taylor 1993]
- Ca2+ (stimulates); Rattus norvegicus [Bowley 1977]
- Ca2+ may partly substitute for Mg2+ in binding to to serine/threonine protein phosphatase-1 catalytic subunit; Homo sapiens [Kok 2014]
- Co(NO3)2 (0.3 mM, about 3fold stimulation); Momordica charantia [Cao 2014]
- Co2+ (stimulates); Rattus norvegicus [Bowley 1977]
- Fe2+ (stimulates); Rattus norvegicus [Bowley 1977]
- Fe3+ (stimulates); Rattus norvegicus [Bowley 1977]
- Mg2+; Homo sapiens, Mus musculus [Burgdorf 2008, Ryu 2009]
- Mg2+ (50% inhibition at 10-20 mM, isozyme LPPepsilon2); Arabidopsis thaliana [Nakamura 2007]
- Mg2+ (MgCl2 stimulates activity with membrane-bound phosphatidic acid in the cytosol by 7%, the activity with aqueously dispersed phosphatidic acid is inhibited 80%); Rattus norvegicus [Casola 1981]
- Mg2+ (MgCl2, 110-167fold stimulation); Rattus norvegicus [Martin 1987]
- Mg2+ (PAP-1 is dependent on); Rattus norvegicus [Nanjundan 2000]
- Mg2+ (PAP-1, dependent on); Homo sapiens [Grkovich 2006]
- Mg2+ (adipose tissue contains 2 different enzyme forms: a Mg2+-dependent form and a Mg2+-independent form); Rattus norvegicus [Jamdar 1994]
- Mg2+ (all lipins are dependent on Mg2+); Mus musculus [Donkor 2007]
- Mg2+ (assay buffer); Mus musculus [Liu 2009]
- Mg2+ (below 5 mM, slight stimulation of cytosolic activity, inhibition at higher concentrations); Rattus norvegicus [Casola 1979]
- Mg2+ (colorimetric assay); Saccharomyces cerevisiae [Havriluk 2008]
- Mg2+ (dependent on); Homo sapiens, Saccharomyces cerevisiae, Mus musculus, Rattus norvegicus, Arabidopsis thaliana, Tetrahymena thermophila [Han 2006, O'Hara 2006, Harris 2007, Donkor 2007, Han 2007, Carman 2009a, Kim 2010, Bou Khalil 2010, Fakas 2011, Ren 2010, Eastmond 2011, Karanasios 2010, Jin 2015, Carman 2009b, Pillai 2017, Carman 2019b]
- Mg2+ (depends on); Rattus norvegicus, Saccharomyces cerevisiae, Arabidopsis thaliana [Brindley 2009a, Nakamura 2009]
- Mg2+ (enzyme forms App1 and Pah1 are dependent on Mg2+); Saccharomyces cerevisiae [Carman 2019a]
- Mg2+ (independent of Mg2+); Sus scrofa, Bos taurus [Kanoh 1992, Pasquare 1993]
- Mg2+ (isozyme PAP-1, dependent on); Rattus norvegicus [Burgdorf 2008]
- Mg2+ (isozyme PAP1); Rattus norvegicus [Pasquare 2004]
- Mg2+ (markedly potentiates the cytosolic but not the particulate activity); Homo sapiens [Taylor 1993]
- Mg2+ (required); Rattus norvegicus, Saccharomyces cerevisiae, Mus musculus, Homo sapiens [Wells 1986, Hosaka 1984, Jamdar 1983, Bowley 1977, Carman 1997, Hosaka 1975, Harris 2007, Gropler 2009, Reue 2008, Carman 2018]
- Mg2+ (required for activity by all enzyme forms); Saccharomyces cerevisiae [Carman 1997]
- Mg2+ (required for the 45000 Da enzyme form, maximal activity at 1 mM); Saccharomyces cerevisiae [Morlock 1991]
- Mg2+ (stimulates); Rattus norvegicus [Dunlop 1985, Schoonderwoerd 1990]
- Mg2+ (stimulates hydrolysis of phosphatidate bound to microsomal membrane or phosphatidate in sonicated dispersion of organic solvent-disrupted microsomes, optimal concentration: 8 mM, no effect on hydrolysis of phosphatidate dispersed in sonicated microsomal lipid); Rattus norvegicus [Ide 1985]
- Mg2+ (the enzyme activity of isoforms Pah1 and App1 increases 2.5fold with the addition of Mg2+ (1 mM)); Yarrowia lipolytica [Hardman 2017]
- Mg2+ (the enzyme exists in a Mg2+-dependent enzyme form and a Mg2+-independent enzyme form); Rattus norvegicus [Walton 1984, Jamdar 1984, Martin 1991]
- Mg2+ (two Mg2+-independent isoenzymes: phosphatidic acid phosphatase PAP-1a and PAP-2b); Homo sapiens [Kai 1997]
- Mg2+ (two membrane-associated forms, 45000 Da and 104000 Da, of the Mg2+-dependent phosphatidate phosphatase); Saccharomyces cerevisiae [Wu 2000]
- Mg2+ lipin-1 binding to to serine/threonine protein phosphatase-1 catalytic subunit depends on presence of Mg2+; Homo sapiens [Kok 2014]
- Mn2+; Rattus norvegicus [Bowley 1977]
- Mn2+ (dependent on); Mus musculus, Homo sapiens, Rattus norvegicus [Bou Khalil 2010]
- Mn2+ (slight stimulation); Saccharomyces cerevisiae, Rattus norvegicus [Hosaka 1984, Hosaka 1975]
- Mn2+ may substitute for Mg2+ in binding to to serine/threonine protein phosphatase-1 catalytic subunit; Homo sapiens [Kok 2014]
- MnSO4 (0.3 mM, about 3fold stimulation); Momordica charantia [Cao 2014]
- ZnSO4 (0.3 mM, about 2.5fold stimulation); Momordica charantia [Cao 2014]

Activators (+):
- dephosphorylation of lipin Pah1p by the Nem1p-Spo7p complex enables the amphipathic helix to anchor Pah1p onto the nuclear/endoplasmic reticulum membrane allowing the production of diacylglycerol for lipid biosynthesis; Saccharomyces cerevisiae [Karanasios 2010]
- expression of the DPP1 gene, which encodes DGPP phosphatase, is induced by zinc depletion, by inositol supplementation, and when cells enter the stationary phase, induction by zinc depletion is mediated by the transcription factor Zap1p, which binds to a zinc-responsive element in the DPP1 promoter; Saccharomyces cerevisiae [Oshiro 2003]
- fasting increases Mg2+-dependent PAP activity in livers from wild type animals by 2fold; Mus musculus [Harris 2007]
- hepatic lipin 2 protein content is markedly increased by lipin 1 deficiency, food deprivation, and obesity, often independent of changes in steady-state mRNA levels. Fasting induces expression of Lpin1 and Lpin2 in wild-type and PGC-1alpha-deficient mice; Mus musculus [Gropler 2009]
- hyperactivated TORC2 enhances expression of lipin1. Diet-induced or genetic obesity increases LIPIN1 expression in mouse liver, and TORC2 is responsible for its transcriptional activation; Mus musculus [Ryu 2009]
- increasing the catalytic activity of LPP1 decreases the pertussis toxin-sensitive stimulation of fibroblast migration by lyso-phosphatidic acid and an lyso-phosphatidic acid-receptor agonist, that can not be dephosphorylated; Rattus norvegicus [Pilquil 2006]
- insulin increases the phosphorylation of multiple sites e.g. at Ser106, insulin and epinephrine control lipin primarily by changing localization rather than intrinsic PAP activity, overview; Mus musculus [Harris 2007]
- is N-ethylmaleimide insensitive; Homo sapiens [Pyne 2009]
- light regulation of the lipid phosphate phosphatases, overview; Bos taurus [Pasquare 2008]
- no effect on the enzyme forms by choline; Saccharomyces cerevisiae [Carman 1997]
- p73beta binding to DNA is essential for PAP2a expression; Homo sapiens [Ishida 2007]
- regulation of filopodia by LPR1 is not mediated by cdc42 or Rif, and is independent of the Arp2/3 complex; Homo sapiens [Sigal 2007]
- the enzyme expression is drought-stimulated. Transcripts accumulate in response to water deficit, including progressive dehydration of whole plants and rapid desiccation of detached leaves. The isozymes are not affected by wounding or by treatment with jasmonic acid; Vigna unguiculata [Franca 2008]
- the transcription factor Zap1p binds the DPP1 promoter and induces the expression of DGPP phosphatase, stress condition of zinc depletion induces DPP1 expression; Saccharomyces cerevisiae [Han 2004]
- treatment of HeLa cells with the epidermal growth factor leads to 3fold increased LPP-3 expression, while LPP-1 expression is unaffected, LPP-1 expression is increased in prostate adenocarcinoma cells treated with androgens; Homo sapiens [Brindley 2004]
- ADP (half-maximal stimulation at 0.2 mM); Rattus norvegicus [Berglund 1989]
- androgen (highly induces LPP1 expression in LNCaP cells); Homo sapiens [Kai 2006]
- cardiolipin; Saccharomyces cerevisiae [Carman 2009b]
- cardiolipin (PAH1-encoded PAP activity is enhanced by the phospholipids CDP-diacylglycerol, phosphatidylinositol, and cardiolipin); Saccharomyces cerevisiae [Carman 2009a]
- cardiolipin (activation, antagonized by sphinganine); Saccharomyces cerevisiae [Carman 1997]
- CDP (stimulates); Rattus norvegicus [Berglund 1989]
- CDP-diacylglycerol; Saccharomyces cerevisiae [Carman 1997, Carman 2009b]
- CDP-diacylglycerol (PAH1-encoded PAP activity is enhanced by the phospholipids CDP-diacylglycerol, phosphatidylinositol, and cardiolipin); Saccharomyces cerevisiae [Carman 2009a]
- chlorpromazine (stimulates in absence of added Mg2+); Rattus norvegicus [Bowley 1977]
- cytidine diphosphate diacylglycerol; Saccharomyces cerevisiae [Carman 2019b]
- deoxycholate (Triton X-100 or deoxycholate required); Sus scrofa [Kanoh 1992]
- epinephrine (promotes dephosphorylation of lipin, but has no effect on PAP activity, markedly increases amounts of lipin and PAP activity in microsomes); Mus musculus [Harris 2007]
- GDP (stimulates); Rattus norvegicus [Berglund 1989]
- Insulin (increases the phosphorylation of multiple sites, markedly increases the amounts of lipin and PAP activity in the soluble fraction, effects of insulin are attenuated by rapamycin or by inhibiting PI 3 kinase); Mus musculus [Harris 2007]
- methyltrienolone (induces LPP1 expression); Homo sapiens [Kai 2006]
- oleic acid (promotes dephosphorylation of lipin, but has no effect on PAP activity, markedly increases amounts of lipin and PAP activity in microsomes); Mus musculus [Harris 2007]
- oleic acid (stimulates); Rattus norvegicus [Schoonderwoerd 1990]
- phosphatidylcholine (stimulation); Rattus norvegicus [Hosaka 1975]
- phosphatidylethanolamine (stimulation); Rattus norvegicus [Humble 1991]
- phosphatidylglycerol (essential for optimal activity, responsible for a better solubilization of the substrate by CHAPS. The possibility of a specidic role as aphysiological activator cannot be ruled out); Spinacia oleracea [Malherbe 1995]
- phosphatidylinositol; Saccharomyces cerevisiae [Carman 2009b, Carman 2019b]
- phosphatidylinositol (PAH1-encoded PAP activity is enhanced by the phospholipids CDP-diacylglycerol, phosphatidylinositol, and cardiolipin); Saccharomyces cerevisiae [Carman 2009a]
- phosphatidylinositol (activation, antagonized by sphinganine); Saccharomyces cerevisiae [Carman 1997]
- polyamines (activate in presence of Mg2+, no activation in absence of Mg2+); Rattus norvegicus [Jamdar 1983]
- putrescine (activate in presence of Mg2+, no activation in absence of Mg2+. Effective at 2-5 mM); Rattus norvegicus [Jamdar 1983]
- spermidine (activates in presence of Mg2+, no activation in absence of Mg2+. Effective at 1 mM); Rattus norvegicus [Jamdar 1983]
- spermidine (stimulates); Rattus norvegicus [Bowley 1977]
- spermine (activates in presence of Mg2+, no activation in absence of Mg2+. Effective at 0.5-1 mM, inhibitory at higher concentrations); Rattus norvegicus [Jamdar 1983]
- spermine (stimulates); Rattus norvegicus [Bowley 1977]
- sphingosine 1-phosphate (activates overall cell lipid phosphate phosphatase activities by about 13%); Bos taurus [Pasquare 2008]
- taurocholate (stimulates); Bos taurus [Pasquare de Garcia 1986]
- Triton X-100 (5.5fold increase in activity with membrane-bound phosphatidic acid); Rattus norvegicus [Casola 1981]
- Triton X-100 (Triton X-100 or deoxycholate required); Sus scrofa [Kanoh 1992]
- Triton X-100 (activates by forming a mixed micelle with the lipid substrate PA, providing a membrane mimic for catalysis); Saccharomyces cerevisiae [Carman 2009a]
- Triton X-100 (plasma membrane-associated activity is absolutely dependent on detergent); Homo sapiens [Taylor 1993]
- Triton X-100 (stimulates); Bos taurus [Pasquare de Garcia 1986]
- Triton X-100 (the 45-kDa and 104-kDa enzyme forms are dependent on Triton X-100 for activity); Saccharomyces cerevisiae [Carman 1997]
- Triton X-100 (the 45000 Da enzyme form shows maximal activity at 5 mM); Saccharomyces cerevisiae [Morlock 1991]
- Tween 20 (increases hydrolysis of phosphatidate bound to microsomal membrane or phosphatidate in sonicated dispersion of organic solvent-disrupted microsomes, little effect on hydrolysis of phosphatidate dispersed in sonicated microsomal lipid); Rattus norvegicus [Ide 1985]

References:
[Berglund 1989] Berglund, L.; Björkhem, I.; Angelin, B.; Einarsson, K. Activation of rat liver cytosolic phosphatidic acid phosphatase by nucleoside diphosphates (1989), Biochim. Biophys. Acta, 1002, 382-387.
[Martin 1987] Martin, A.; Hales, P.; Brindley, D.N. A rapid assay for measuring the activity and the Mg2+ and Ca2+ requirements of phosphatidate phosphohydrolase in cytosolic and microsomal fractions of rat liver (1987), Biochem. J., 245, 347-355.
[Wells 1986] Wells, G.N.; Osborne, L.J.; Jamdar, S.C Isolation and characterization of multiple forms of Mg2+-dependent phosphatidate phosphohydrolase from rat adipose cytosol (1986), Biochim. Biophys. Acta, 878, 225-237.
[Pasquare de Garcia 1986] Pasquare de Garcia, S.J.; Giusto, N.M. Phosphatidate phosphatase activity in isolated rod outer segment from bovine retina (1986), Biochim. Biophys. Acta, 875, 195-202.
[Dunlop 1985] Dunlop, M.; Larkins, R.G. Presence of membrane-associated phosphatidate phosphohydrolase activity in cultured islets and its stimulation by glucose (1985), FEBS Lett., 193, 231-235.
[Ide 1985] Ide, H.; Nakazawa, Y. Phosphatidate phosphatase in rat liver: the relationship between the activities with membrane-bound phosphatidate and aqueous dispersion of phosphatidate (1985), J. Biochem., 97, 45-54.
[Walton 1984] Walton, P.A.; Possmeyer, F. The role of Mg2+-dependent phosphatidate phosphohydrolase in pulmonary glycerolipid biosynthesis (1984), Biochim. Biophys. Acta, 796, 364-372.
[Hosaka 1984] Hosaka, K.; Yamashita, S. Partial purification and properties of phosphatidate phosphatase in Saccharomyces cerevisiae (1984), Biochim. Biophys. Acta, 796, 102-109.
[Jamdar 1984] Jamdar, S.C.; Osborne, L.J.; Wells, G.N. Glycerolipid biosynthesis in rat adipose tissue 12. Properties of Mg2+-dependent and -independent phosphatidate phosphohydrolase (1984), Arch. Biochem. Biophys., 233, 370-377.
[Joyard 1979] Joyard, J.; Douce, R. Characterization of phosphatidate phosphohydrolase activity associated with chloroplast envelope membranes (1979), FEBS Lett., 102, 147-150.
[Jamdar 1983] Jamdar, S.C.; Osborne, L.J. Glycerolipid biosynthesis in rat adipose tissue. 11. Effects of polyamines on Mg2+-dependent phosphatidate phosphohydrolase (1983), Biochim. Biophys. Acta, 752, 79-88.
[Casola 1981] Casola, P.G.; Possmayer, F. Separation and characterization of the membrane-bound and aqueously dispersed phosphatidate phosphatidic acid phosphohydrolase activities in rat lung (1981), Biochim. Biophys. Acta, 664, 298-315.
[Casola 1979] Casola, P.G.; Possmayer, F. Pulmonary phosphatidic acid phosphatase. Properties of membrane-bound phosphatidate-dependent phosphatidic acid phosphatase in rat lung (1979), Biochim. Biophys. Acta, 574, 212-225.
[Bowley 1977] Bowley, M.; Cooling, J.; Burditt, S.L.; Brindley, D.N. The effects of amphiphilic cationic drugs and inorganic cations on the activity of phosphatidate phosphohydrolase (1977), Biochem. J., 165, 447-454.
[Carman 1997] Carman, G.M. Phosphatidate phosphatases and diacylglycerol pyrophosphate phosphatases in Saccharomyces cerevisiae and Escherichia coli (1997), Biochim. Biophys. Acta, 1348, 45-55.
[Hosaka 1975] Hosaka, K.; Yamashita, S.; Numa, S. Partial purification, properties, and subcellular distribution of rat liver phosphatidate phosphatase (1975), J. Biochem., 77, 501-509.
[Jamdar 1994] Jamdar, S.C.; Cao, W.F. Properties of phosphatidate phosphohydrolase in rat adipose tissue (1994), Biochem. J., 301, 793-799.
[Kai 1997] Kai, M.; Wada, I.; Imai, S.; Sakane, F.; Kanoh, H. Cloning and characterization of two human isozymes of Mg2+-independent phosphatidic acid phosphatase (1997), J. Biol. Chem., 272, 24572-24578.
[Kanoh 1992] Kanoh, H.; Imai, S.; Yamada, K.; Sakane, F. Purification and properties of phosphatidic acid phosphatase from porcine thymus membranes (1992), J. Biol. Chem., 267, 25309-25314.
[Taylor 1993] Taylor, G.S.; Ladd, A.; James, J.; Greene, B.; English, D. Characterization of phosphatidic acid phosphohydrolase in neutrophil subcellular fractions (1993), Biochim. Biophys. Acta, 1175, 219-224.
[Schoonderwoerd 1990] Schoonderwoerd, K.; Broekhoven-Schokker, S.; Hulsmann, W.C.; Stam, H. Properties of phosphatidate phosphohydrolase and diacylglycerol acyltransferase activities in the isolated rat heart (1990), Biochem. J., 268, 487-492.
[Martin 1991] Martin, A.; Gomez-Munoz, A.; Jamal, Z.; Brindley, D.N. Characterization and assay of phosphatidate phosphatase (1991), Methods Enzymol., 197, 553-563.
[Morlock 1991] Morlock, K.R.; McLaughlin, J.J.; Lin, Y.P.; Carman, G.M. Phosphatidate phosphatase from Saccharomyces cerevisiae. Isolation of 45- and 104-kDa forms of the enzyme that are differentially regulated by inositol (1991), J. Biol. Chem., 266, 3586-3593.
[Pasquare 1993] Pasquare, S.J.; Giusto, N.M. Differential properties of phosphatidate phosphohydrolase and diacylglyceride lipase activities in retinal subcellular fractions and rod outer segments (1993), Comp. Biochem. Physiol. B, 104, 141-148.
[Humble 1991] Humble, E.; Berglund, L. Stimulation and inhibition of the activity of rat liver cytosolic phosphatidate phosphohydrolase by various phospholipids (1991), J. Lipid Res., 32, 1869-1873.
[Malherbe 1995] Malherbe, A.; Block, M.A.; Douce, R.; Joyard, J. Solubilization and biochemical properties of phosphatidate phosphatase from spinach chloroplast envelope membranes (1995), Plant Physiol. Biochem., 33, 149-161.
[Furneisen 2000] Furneisen, J.M.; Carman, G.M. Enzymological properties of the LPP1-encoded lipid phosphatase from Saccharomyces cerevisiae (2000), Biochim. Biophys. Acta, 1484, 71-82.
[Nanjundan 2000] Nanjundan, M.; Possmayer, F. Characterization of the pulmonary N-ethylmaleimide-insensitive phosphatidate phosphohydrolase (2000), Exp. Lung Res., 26, 361-381.
[Wu 2000] Wu, W.I.; Carman, G.M. Kinetic analysis of sphingoid base inhibition of yeast phosphatidate phosphatase (2000), Methods Enzymol., 312, 373-380.
[Pyne 2005] Pyne, S.; Long, J.S.; Ktistakis, N.T.; Pyne, N.J. Lipid phosphate phosphatases and lipid phosphate signalling (2005), Biochem. Soc. Trans., 33, 1370-1374.
[Han 2006] Han, G.S.; Wu, W.I.; Carman, G.M. The Saccharomyces cerevisiae lipin homologue is a Mg2+-dependent phosphatidate phosphatase enzyme (2006), J. Biol. Chem., 281, 9210-9218.
[Brindley 2004] Brindley, D.N. Lipid phosphate phosphatases and related proteins: signaling functions in development, cell division, and cancer (2004), J. Cell. Biochem., 92, 900-912.
[Pasquare 2004] Pasquare, S.J.; Salvador, G.A.; Giusto, N.M. Phospholipase D and phosphatidate phosphohydrolase activities in rat cerebellum during aging (2004), Lipids, 39, 553-560.
[Pyne 2004] Pyne, S.; Kong, K.C.; Darroch, P.I. Lysophosphatidic acid and sphingosine 1-phosphate biology: the role of lipid phosphate phosphatases (2004), Semin. Cell Dev. Biol., 15, 491-501.
[Burgdorf 2008] Burgdorf, C.; Prey, A.; Richardt, G.; Kurz, T. A HPLC-fluorescence detection method for determination of phosphatidic acid phosphohydrolase activity: application in human myocardium (2008), Anal. Biochem., 374, 291-297.
[Ishida 2007] Ishida, T.; Iwai, A.; Hijikata, M.; Shimotohno, K. The expression of phosphatidic acid phosphatase 2a, which hydrolyzes lipids to generate diacylglycerol, is regulated by p73, a member of the p53 family (2007), Biochem. Biophys. Res. Commun., 353, 74-79.
[Oshiro 2003] Oshiro, J.; Han, G.S.; Carman, G.M. Diacylglycerol pyrophosphate phosphatase in Saccharomyces cerevisiae (2003), Biochim. Biophys. Acta, 1635, 1-9.
[Mechtcheriakova 2007] Mechtcheriakova, D.; Wlachos, A.; Sobanov, J.; Bornancin, F.; Zlabinger, G.; Baumruker, T.; Billich, A. FTY720-phosphate is dephosphorylated by lipid phosphate phosphatase 3 (2007), FEBS Lett., 581, 3063-3068.
[Takeuchi 2007] Takeuchi, M.; Harigai, M.; Momohara, S.; Ball, E.; Abe, J.; Furuichi, K.; Kamatani, N. Cloning and characterization of DPPL1 and DPPL2, representatives of a novel type of mammalian phosphatidate phosphatase (2007), Gene, 399, 174-180.
[Kai 2006] Kai, M.; Sakane, F.; Jia, Y.; Imai, S.; Yasuda, S.; Kanoh, H. Lipid phosphate phosphatases 1 and 3 are localized in distinct lipid rafts (2006), J. Biochem., 140, 677-686.
[Han 2004] Han, G.S.; Johnston, C.N.; Carman, G.M. Vacuole membrane topography of the DPP1-encoded diacylglycerol pyrophosphate phosphatase catalytic site from Saccharomyces cerevisiae (2004), J. Biol. Chem., 279, 5338-5345.
[Grkovich 2006] Grkovich, A.; Johnson, C.A.; Buczynski, M.W.; Dennis, E.A. Lipopolysaccharide-induced cyclooxygenase-2 expression in human U937 macrophages is phosphatidic acid phosphohydrolase-1-dependent (2006), J. Biol. Chem., 281, 32978-32987.
[O'Hara 2006] O'Hara, L.; Han, G.S.; Peak-Chew, S.; Grimsey, N.; Carman, G.M.; Siniossoglou, S. Control of phospholipid synthesis by phosphorylation of the yeast lipin Pah1p/Smp2p Mg2+-dependent phosphatidate phosphatase (2006), J. Biol. Chem., 281, 34537-34548.
[Pilquil 2006] Pilquil, C.; Dewald, J.; Cherney, A.; Gorshkova, I.; Tigyi, G.; English, D.; Natarajan, V.; Brindley, D.N. Lipid phosphate phosphatase-1 regulates lysophosphatidate-induced fibroblast migration by controlling phospholipase D2-dependent phosphatidate generation (2006), J. Biol. Chem., 281, 38418-38429.
[Morris 2006] Morris, K.E.; Schang, L.M.; Brindley, D.N. Lipid phosphate phosphatase-2 activity regulates S-phase entry of the cell cycle in Rat2 fibroblasts (2006), J. Biol. Chem., 281, 9297-9306.
[Harris 2007] Harris, T.E.; Huffman, T.A.; Chi, A.; Shabanowitz, J.; Hunt, D.F.; Kumar, A.; Lawrence, J.C. Insulin controls subcellular localization and multisite phosphorylation of the phosphatidic acid phosphatase, lipin 1 (2007), J. Biol. Chem., 282, 277-286.
[Nakamura 2007] Nakamura, Y.; Tsuchiya, M.; Ohta, H. Plastidic phosphatidic acid phosphatases identified in a distinct subfamily of lipid phosphate phosphatases with prokaryotic origin (2007), J. Biol. Chem., 282, 29013-29021.
[Donkor 2007] Donkor, J.; Sariahmetoglu, M.; Dewald, J.; Brindley, D.N.; Reue, K. Three mammalian lipins act as phosphatidate phosphatases with distinct tissue expression patterns (2007), J. Biol. Chem., 282, 3450-3457.
[Han 2007] Han, G.S.; Siniossoglou, S.; Carman, G.M. The cellular functions of the yeast lipin homolog PAH1p are dependent on its phosphatidate phosphatase activity (2007), J. Biol. Chem., 282, 37026-37035.
[Sigal 2007] Sigal, Y.J.; Quintero, O.A.; Cheney, R.E.; Morris, A.J. Cdc42 and ARP2/3-independent regulation of filopodia by an integral membrane lipid-phosphatase-related protein (2007), J. Cell Sci., 120, 340-352.
[McDermott 2006] McDermott, M.I.; Sigal, Y.J.; Crump, J.S.; Morris, A.J. Enzymatic analysis of lipid phosphate phosphatases (2006), Methods, 39, 169-179.
[Carman 2006] Carman, G.M.; Han, G.S. Roles of phosphatidate phosphatase enzymes in lipid metabolism (2006), Trends Biochem. Sci., 31, 694-699.
[Theofilopoulos 2008] Theofilopoulos, S.; Lykidis, A.; Leondaritis, G.; Mangoura, D. Novel function of the human presqualene diphosphate phosphatase as a type II phosphatidate phosphatase in phosphatidylcholine and triacylglyceride biosynthesis pathways (2008), Biochim. Biophys. Acta, 1781, 731-742.
[Zhang 2008a] Zhang, Y.; Yang, Z.; Huang, X.; Peng, J.; Fei, X.; Gu, S.; Xie, Y.; Ji, C.; Mao, Y. Cloning, expression, and characterization of a thermostable PAP2L2, a new member of the type-2 phosphatidic acid phosphatase family from Geobacillus toebii T-85 (2008), Biosci. Biotechnol. Biochem., 72, 3134-3141.
[Ryu 2009] Ryu, D.; Oh, K.J.; Jo, H.Y.; Hedrick, S.; Kim, Y.N.; Hwang, Y.J.; Park, T.S.; Han, J.S.; Choi, C.S.; Montminy, M.; Koo, S.H. TORC2 regulates hepatic insulin signaling via a mammalian phosphatidic acid phosphatase, LIPIN1 (2009), Cell Metab., 9, 240-251.
[Carman 2009a] Carman, G.M.; Han, G. Phosphatidic acid phosphatase, a key enzyme in the regulation of lipid synthesis (2009), J. Biol. Chem., 284, 2593-2597.
[Gropler 2009] Gropler, M.C.; Harris, T.E.; Hall, A.M.; Wolins, N.E.; Gross, R.W.; Han, X.; Chen, Z.; Finck, B.N. Lipin 2 is a liver-enriched phosphatidate phosphohydrolase enzyme that is dynamically regulated by fasting and obesity in mice (2009), J. Biol. Chem., 284, 6763-6772.
[Reue 2008] Reue, K.; Brindley, D.N. Thematic Review Series: Glycerolipids. Multiple roles for lipins/phosphatidate phosphatase enzymes in lipid metabolism (2008), J. Lipid Res., 49, 2493-2503.
[Pasquare 2008] Pasquare, S.J.; Salvador, G.A.; Giusto, N.M. Involvement of lysophosphatidic acid, sphingosine 1-phosphate and ceramide 1-phosphate in the metabolization of phosphatidic acid by lipid phosphate phosphatases in bovine rod outer segments (2008), Neurochem. Res., 33, 1205-1215.
[Franca 2008] Franca, M.G.; Matos, A.R.; Darcy-Lameta, A.; Passaquet, C.; Lichtle, C.; Zuily-Fodil, Y.; Pham-Thi, A.T. Cloning and characterization of drought-stimulated phosphatidic acid phosphatase genes from Vigna unguiculata (2008), Plant Physiol. Biochem., 46, 1093-1100.
[Havriluk 2008] Havriluk, T.; Lozy, F.; Siniossoglou, S.; Carman, G. Colorimetric determination of pure Mg2+-dependent phosphatidate phosphatase activity (2008), Anal. Biochem., 373, 392-394.
[Brindley 2009a] Brindley, D.N.; Pilquil, C.; Sariahmetoglu, M.; Reue, K. Phosphatidate degradation: phosphatidate phosphatases (lipins) and lipid phosphate phosphatases (2009), Biochim. Biophys. Acta, 1791, 956-961.
[Pyne 2009] Pyne, S.; Lee, S.C.; Long, J.; Pyne, N.J. Role of sphingosine kinases and lipid phosphate phosphatases in regulating spatial sphingosine 1-phosphate signalling in health and disease (2009), Cell. Signal., 21, 14-21.
[Kim 2010] Kim, H.B.; Kumar, A.; Wang, L.; Liu, G.H.; Keller, S.R.; Lawrence, J.C.; Finck, B.N.; Harris, T.E. Lipin 1 represses NFATc4 transcriptional activity in adipocytes to inhibit secretion of inflammatory factors (2010), Mol. Cell. Biol., 30, 3126-3139.
[Liu 2009] Liu, G.H.; Gerace, L. Sumoylation regulates nuclear localization of lipin-1alpha in neuronal cells (2009), PLoS ONE, 4, e7031.
[Nakamura 2009] Nakamura, Y.; Koizumi, R.; Shui, G.; Shimojima, M.; Wenk, M.R.; Ito, T.; Ohta, H. Arabidopsis lipins mediate eukaryotic pathway of lipid metabolism and cope critically with phosphate starvation (2009), Proc. Natl. Acad. Sci. USA, 106, 20978-20983.
[Bou Khalil 2010] Bou Khalil, M.; Blais, A.; Figeys, D.; Yao, Z. Lipin - The bridge between hepatic glycerolipid biosynthesis and lipoprotein metabolism (2010), Biochim. Biophys. Acta, 1801, 1249-1259.
[Fakas 2011] Fakas, S.; Qiu, Y.; Dixon, J.L.; Han, G.S.; Ruggles, K.V.; Garbarino, J.; Sturley, S.L.; Carman, G.M. Phosphatidate phosphatase activity plays key role in protection against fatty acid-induced toxicity in yeast (2011), J. Biol. Chem., 286, 29074-29085.
[Ren 2010] Ren, H.; Federico, L.; Huang, H.; Sunkara, M.; Drennan, T.; Frohman, M.; Smyth, S.; Morris, A. A phosphatidic acid binding/nuclear localization motif determines lipin1 function in lipid metabolism and adipogenesis (2010), Mol. Biol. Cell, 21, 3171-3181.
[Eastmond 2011] Eastmond, P.J.; Quettier, A.L.; Kroon, J.T.; Craddock, C.; Adams, N.; Slabas, A.R. A phosphatidate phosphatase double mutant provides a new insight into plant membrane lipid homeostasis (2011), Plant Signal. Behav., 6, 526-527.
[Karanasios 2010] Karanasios, E.; Han, G.S.; Xu, Z.; Carman, G.M.; Siniossoglou, S. A phosphorylation-regulated amphipathic helix controls the membrane translocation and function of the yeast phosphatidate phosphatase (2010), Proc. Natl. Acad. Sci. USA, 107, 17539-17544.
[Kok 2014] Kok, B.P.; Skene-Arnold, T.D.; Ling, J.; Benesch, M.G.; Dewald, J.; Harris, T.E.; Holmes, C.F.; Brindley, D.N. Conserved residues in the N terminus of lipin-1 are required for binding to protein phosphatase-1c, nuclear translocation, and phosphatidate phosphatase activity (2014), J. Biol. Chem., 289, 10876-10886.
[Cao 2014] Cao, H.; Sethumadhavan, K.; Grimm, C.C.; Ullah, A.H. Characterization of a soluble phosphatidic acid phosphatase in bitter melon (Momordica charantia) (2014), PLoS ONE, 9, e106403.
[Carman 2018] Carman, G.M.; Han, G.S. Phosphatidate phosphatase regulates membrane phospholipid synthesis via phosphatidylserine synthase (2018), Adv. Biol. Regul., 67, 49-58 .
[Busnelli 2018] Busnelli, M.; Manzini, S.; Parolini, C.; Escalante-Alcalde, D.; Chiesa, G. Lipid phosphate phosphatase 3 in vascular pathophysiology (2018), Atherosclerosis, 271, 156-165 .
[Jin 2015] Jin, H.H.; Jiang, J.G. Phosphatidic acid phosphatase and diacylglycerol acyltransferase potential targets for metabolic engineering of microorganism oil (2015), J. Agric. Food Chem., 63, 3067-3077 .
[Carman 2009b] Carman, G.M.; Han, G.S. Phosphatidic acid phosphatase, a key enzyme in the regulation of lipid synthesis (2009), J. Biol. Chem., 284, 2593-2597 .
[Carman 2019a] Carman, G.M. Discoveries of the phosphatidate phosphatase genes in yeast published in the Journal of Biological Chemistry (2019), J. Biol. Chem., 294, 1681-1689 .
[Pillai 2017] Pillai, A.N.; Shukla, S.; Gautam, S.; Rahaman, A. Small phosphatidate phosphatase (TtPAH2) of Tetrahymena complements respiratory function and not membrane biogenesis function of yeast PAH1 (2017), J. Biosci., 42, 613-621 .
[Carman 2019b] Carman, G.M.; Han, G.S. Fat-regulating phosphatidic acid phosphatase a review of its roles and regulation in lipid homeostasis (2019), J. Lipid Res., 60, 2-6 .
[Guo 2015] Guo, A.; Cai, J.; Luo, X.; Zhang, S.; Hou, J.; Li, H.; Cai, X. Cloning and characterization of three Eimeria tenella lipid phosphate phosphatases (2015), PLoS ONE, 10, e122736 .
[Hardman 2017] Hardman, D.; McFalls, D.; Fakas, S. Characterization of phosphatidic acid phosphatase activity in the oleaginous yeast Yarrowia lipolytica and its role in lipid biosynthesis (2017), Yeast, 34, 83-91 .